N-((4-(((3-(6-((2-amino-1,3-benzothiazol-4-yl)oxy)pyrimidin-4-yl)) -6-(trifluoromethyl)pyridin-2-yl)amino)methyl)-2-fluorophenyl)methanesulfonamide
Rattus norvegicus, Comparative Toxicogenomics Database, MeSH C519016

Interactions in context:
- N-((4-(((3-(6-((2-amino-1,3-benzothiazol-4-yl)oxy)pyrimidin-4-yl)) -6-(trifluoromethyl)pyridin-2-yl)amino)methyl)-2-fluorophenyl)methanesulfonamide inhibits the reaction [Capsaicin results in increased activity of TRPV1 protein] (PMID 17392452)
